Reaction: hydrogen peroxide (CHEBI:16240) + thiocyanate (CHEBI:18022) + hydron (CHEBI:15378) => hypothiocyanous acid (CHEBI:133907) + water (CHEBI:15377)

Catalytic residues:
- Asp225 (Asp108 in PDB 3fnl chain A, CATH 1.10.640.10): alter redox potential, covalently attached
- Asp227 (Asp110 in PDB 3fnl chain A, CATH 1.10.640.10): metal ligand
- Thr301 (Thr184 in PDB 3fnl chain A, CATH 1.10.640.10): metal ligand
- Phe303 (Phe186 in PDB 3fnl chain A, CATH 1.10.640.10): metal ligand
- Asp305 (Asp188 in PDB 3fnl chain A, CATH 1.10.640.10): metal ligand
- Ser307 (Ser190 in PDB 3fnl chain A, CATH 1.10.640.10): metal ligand
- Glu375 (Glu258 in PDB 3fnl chain A, CATH 1.10.640.10): alter redox potential, covalently attached
- His468 (His351 in PDB 3fnl chain A, CATH 1.10.640.10): metal ligand
- Gln222 (Gln105 in PDB 3fnl chain A, CATH 1.10.640.10): transition state stabiliser

Mechanism proposal 1 (rating 3 of 3): The thiocyanate ion, which is a physiological substrate for the mammalian enzyme, is placed almost parallel to the plane of the heme moiety with the sulfur atom being closer to the heme iron than its nitrogen atom. The first reaction in the mechanism of this enzyme is the formation of compound I utilising hydrogen peroxide, which acts as an electron acceptor. The native enzyme undergoes a two-electron oxidation. Two electrons are transferred from the enzyme to hydrogen peroxide which is reduced into water. Compound I is two oxidising equivalents above the native enzyme: one is in the oxyferryl heme center and the other is present as an organic cation located on the porphyrin ring.In the presence of a halogen (Cl-, Br-, or I-) or a pseudohalogen (SCN-), Compound I is reduced back to its native enzymatic form through a two-electron transfer while the (pseudo)halogen is oxidised into a hypo(pseudo)halide.
Step 1. 
References: (PMID:22187667); (PMID:19339248); (PMID:21298808); (PMID:22829409); (PMID:22886082); (PMID:20461536); (PMID:18331758); (PMID:16288970); (PMID:15629108); (PMID:18191143); (PMID:25506715)

The enzyme is Lactoperoxidase (EC 1.11.1.7), M-CSA entry 944. Reference protein: LPO (A5JUY8) of Bubalus bubalis (Domestic water buffalo).
Antimicrobial agent which utilizes hydrogen peroxide and thiocyanate (SCN) to generate the antimicrobial substance hypothiocyanous acid (HOSCN). Hypo(pseudo)halides, such as HOSCN, are powerful oxidants with antimicrobial activity, thus this reaction is thought to help protect the udder from infection and promote growth in newborn calves. Inhibits growth of the following bacterial species: E. coli, K. pneumoniae, P. aeruginosa, S. sonnei, S. saphrophyticus, S. epidermidis, and S. dysenteriae.
